Complex: AR-MAGEA11 complex
Species: Homo sapiens
Database: CORUM
Description: MAGEA11 enhances transcriptional activity by linking androgen receptor dimers.
Functions: nucleus; cellular response to hormone stimulus; response to testosterone; positive regulation of DNA-templated transcription; positive regulation of androgen receptor activity
Disease: Increased expression of MAGEA11 during prostate cancer progression enhances androgen receptor signaling and prostate cancer growth.
Drugs: Using luciferase reporter gene experiments in LAPC-4 cells, it was shown that (the non-FDA approved drug) dihydrotestosterone (DHT) increases the activity of the AR-MAGEA11 complex (PMID: 23172223).
Cell line: COS1 cells; LAPC-4 human prostate cancer cells
Purification: anti tag coimmunoprecipitation
Reference: PMID 23172223

Subunits (2):
- AR (androgen receptor): Androgen receptor
- MAGEA11 (MAGE family member A11): Melanoma-associated antigen 11
